MNXR153133: Catechol 2 3 dioxygenase

Reaction: 2-Hydroxymuconate semialdehyde = catechol + O2
Not balanced or not checked.
Compounds:
- 2-Hydroxymuconate semialdehyde (MNXM726702; biggM:2hmcnsad)
- catechol (MNXM731896; chebi:18135), C6H6O2, charge 0, SMILES OC1=CC=CC=C1O
- O2 (MNXM735438; chebi:15379), O2, charge 0, SMILES O=O
EC numbers: 1.13.11.2 (catechol 2,3-dioxygenase)

The same reaction in each source database:
- BiGG CAT23DOX (Catechol 2 3 dioxygenase): 2-Hydroxymuconate semialdehyde = O2 O2 + Catechol
- BiGG CO23OC (Catechol oxygen 2 3-oxidoreductasedecyclizing): H+ + 2-Hydroxymuconate semialdehyde = O2 O2 + Catechol
